Neuromedin U/neurotensin/ghrelin/thyrotropin-releasing
Organism: Homo sapiens
Source: HPMR, subsubclass

Members (7):
1. GHSR, GPR39, NMUR1, NMUR2, NTSR1, NTSR2, TRHR